A compound

Properties:
  Formula: C28H44N4O4
  Exact mass: 500.3363
  Mol weight: 500.67

This compound is Frangulanine.
KEGG compound C10003

Cross-references:
  CAS: 25350-22-5
  PubChem: 12189
  ChEBI: 5166
  KNApSAcK: C00001998
  J-GLOBAL: J20.686E
